Curated chemical-gene interactions, Comparative Toxicogenomics Database
Organism: organism not stated

The compound affects the expression of:
- PLAUR, SERPINE1 (PMID 21788198)

The compound results in decreased activity of protein:
- ACHE (PMID 21251949)

The compound results in decreased expression of:
- CCL2 (PMID 21788198)

Compound: triflumizol (MeSH C053549)
